Purine metabolism (IMP biosynthesis) in Levilactobacillus brevis
Subsystem of Ankrah2021 - Genome scale metabolic model of Drosophila gut microbe Lactobacillus brevis (BioModels MODEL2002040005), a genome-scale metabolic model of Levilactobacillus brevis. It holds 4 reactions and 1 gene.

1. Phosphoribosylaminoimidazolesuccinocarboxamide synthase (PRASCSi), EC 6.3.2.6
   5-amino-1-(5-phospho-D-ribosyl)imidazole-4-carboxylate + L-Aspartate + ATP => (S)-2-[5-Amino-1-(5-phospho-D-ribosyl)imidazole-4-carboxamido]succinate + ADP + H+ + Phosphate  (cytoplasm)

2. Adenylosuccinate lyase (ADSL2r), EC 4.3.2.2
   (S)-2-[5-Amino-1-(5-phospho-D-ribosyl)imidazole-4-carboxamido]succinate <=> 5-Amino-1-(5-Phospho-D-ribosyl)imidazole-4-carboxamide + Fumarate  (cytoplasm)
   Genes: LbDm2_1111

3. Phosphoribosylaminoimidazolecarboxamide formyltransferase (AICART), EC 2.1.2.3
   10-Formyltetrahydrofolate + 5-Amino-1-(5-Phospho-D-ribosyl)imidazole-4-carboxamide <=> 5-Formamido-1-(5-phospho-D-ribosyl)imidazole-4-carboxamide + 5,6,7,8-Tetrahydrofolate  (cytoplasm)

4. IMP cyclohydrolase (IMPC), EC 3.5.4.10
   5-Formamido-1-(5-phospho-D-ribosyl)imidazole-4-carboxamide <=> H2O + IMP  (cytoplasm)